conserved oligomeric Golgi complex subunit 1
KEGG ortholog K20288
Symbol: COG1

## Diseases
  Congenital disorders of glycosylation type II (H00119)

## Functional classification
  KEGG Orthology (KO) > Brite Hierarchies > Protein families: genetic information processing > Membrane trafficking
  Membrane trafficking > Endosome - Golgi transport > Tethering complex > Conserved oligomeric Golgi (COG) complex

## Genes in model organisms
  Homo sapiens (human): COG1
  Mus musculus (house mouse): Cog1
  Drosophila melanogaster (fruit fly): Cog1
  Caenorhabditis elegans (nematode): cogc-1
  Arabidopsis thaliana (thale cress): AT5G16300
  Rattus norvegicus (rat): Cog1
  Danio rerio (zebrafish): cog1
  Oryza sativa japonica (Japanese rice): 4327897

## References
  Loh E and Hong W. Sec34 is implicated in traffic from the endoplasmic reticulum to the Golgi and exists in a complex with GTC-90 and ldlBp. J Biol Chem 277:21955-61 (2002) PMID:11929878
